Organism: Homo sapiens

Regulation collected from pathway and interaction resources:
PSTPIP1 (Proline-serine-threonine phosphatase-interacting protein 1) activates [this gene product] [HINT, HPRD, IntAct, Lit-BM-17, SIGNOR; PMID 35152348, 9265651, 9422760, 11971877]
TEC (Tyrosine-protein kinase Tec) acts on [this gene product] [HPRD, NetPath, PhosphoPoint, PhosphoSite, SPIKE, iPTMnet; PMID 14679216, 15588985, 19410646, 23322602]
ABL1 (Tyrosine-protein kinase ABL1) acts on [this gene product] [HPRD, PhosphoPoint; PMID 11163214, 15588985]
ERBB2 (Receptor tyrosine-protein kinase erbB-2) acts on [this gene product] [HINT, HPRD, Lit-BM-17, PhosphoPoint; PMID 25081058, 14660651]
SRC (Proto-oncogene tyrosine-protein kinase Src) acts on [this gene product] [HPRD, PhosphoPoint; PMID 12554790, 15588985]
CREB1 (Cyclic AMP-responsive element-binding protein 1) activates [this gene product] [SPIKE; PMID 20864035]
CSK (Tyrosine-protein kinase CSK) acts on [this gene product] [HPRD, PhosphoPoint; PMID 11158295]
Signalling regulators without a cited paper, each acts on [this gene product]: FYN [PhosphoPoint]
MYC (Myc proto-oncogene protein) regulates transcription of [this gene product] [HTRIdb; PMID 18414489]
Phosphorylation at Tyr281 by TEC [HPRD, KEA, PhosphoSite; PMID 14679216]
Phosphorylation at Tyr303 by TEC [HPRD, KEA, PhosphoSite; PMID 14679216]
Phosphorylation at Tyr354 by TEC [HPRD, KEA, PhosphoSite; PMID 14679216]
Phosphorylation at Tyr389 by TEC [PhosphoSite]
Binding partners, no direction known: EGFR [HINT, Lit-BM-17; PMID 24658140, 25402006]

Intercellular roles and location: intracellular
NetPath pathways: B cell receptor (BCR); Epidermal growth factor receptor (EGFR); Fibroblast growth factor-1 (FGF1); Thymic stromal lymphopoietin (TSLP)

Target: PTPN18
Identifier: Q99952
Protein name: Tyrosine-protein phosphatase non-receptor type 18